Data on one enzyme class from the literature (BRENDA)

Natural substrates and products:
- 3 S-adenosyl-L-methionine + a [histone H3]-L-lysine27 -> 3 S-adenosyl-L-homocysteine + a [histone H3]-N6,N6,N6-trimethyl-L-lysine27 (overall reaction); Gallus gallus, Paramecium bursaria Chlorella virus 1, Human immunodeficiency virus 1, Mus musculus, Fusarium graminearum, Homo sapiens, Thermochaetoides thermophila, Thermochaetoides thermophila DSM1495 [Kisliouk 2011, Li 2011, Friedman 2011, Boros 2014, Connolly 2013, McCabe 2012, Cao 2002, Jiao 2015]
- S-adenosyl-L-methionine + [histone H3.3]-L-lysine27 -> S-adenosyl-L-homocysteine + [histone H3.3]-N6-methyl-L-lysine27; Tetrahymena thermophila, Tetrahymena thermophila SB210 [Zhao 2017]
- S-adenosyl-L-methionine + [histone H3]-L-lysine27 -> S-adenosyl-L-homocysteine + [histone H3]-N6-methyl-L-lysine27; Tetrahymena thermophila, Tetrahymena thermophila SB210, Thermochaetoides thermophila, Thermochaetoides thermophila DSM1495 [Zhao 2017, Jiao 2015]
- S-adenosyl-L-methionine + [histone H3]-N6,N6-dimethyl-L-lysine27 -> S-adenosyl-L-homocysteine + [histone H3]-N6,N6,N6-trimethyl-L-lysine27; Thermochaetoides thermophila, Thermochaetoides thermophila DSM1495 [Jiao 2015]
- S-adenosyl-L-methionine + [histone H3]-N6-methyl-L-lysine27 -> S-adenosyl-L-homocysteine + [histone H3]-N6,N6-dimethyl-L-lysine27; Thermochaetoides thermophila, Thermochaetoides thermophila DSM1495 [Jiao 2015]
- S-adenosyl-L-methionine + a [histone H3]-L-lysine27 -> S-adenosyl-L-homocysteine + a [histone H3]-N6-methyl-L-lysine27; Gallus gallus, Paramecium bursaria Chlorella virus 1, Human immunodeficiency virus 1, Mus musculus, Fusarium graminearum, Homo sapiens [Kisliouk 2011, Li 2011, Friedman 2011, Boros 2014, Connolly 2013, Cao 2002]
- S-adenosyl-L-methionine + a [histone H3]-L-lysine27 -> S-adenosyl-L-homocysteine + a [histone H3]-N6-methyl-L-lysine27 (highest activity); Homo sapiens [McCabe 2012]
- S-adenosyl-L-methionine + a [histone H3]-N6,N6-dimethyl-L-lysine27 -> S-adenosyl-L-homocysteine + a [histone H3]-N6,N6,N6-trimethyl-L-lysine27; Gallus gallus, Paramecium bursaria Chlorella virus 1, Human immunodeficiency virus 1, Mus musculus, Fusarium graminearum, Homo sapiens [Kisliouk 2011, Li 2011, Friedman 2011, Boros 2014, Connolly 2013, McCabe 2012, Cao 2002]
- S-adenosyl-L-methionine + a [histone H3]-N6-methyl-L-lysine27 -> S-adenosyl-L-homocysteine + a [histone H3]-N6,N6-dimethyl-L-lysine27; Gallus gallus, Paramecium bursaria Chlorella virus 1, Human immunodeficiency virus 1, Mus musculus, Fusarium graminearum, Homo sapiens [Kisliouk 2011, Li 2011, Friedman 2011, Boros 2014, Connolly 2013, McCabe 2012, Cao 2002]

Substrates and products:
- enzyme shows versatility in substrate recognition. In a pan-methylation assay of histone H3, H3K4me3 and H3K27me3 species are preferably detected rather than me1 and me2 species, and H3K79-me1 and -me2 species are favored against me3 species. NSD3 shows significant di-/tri-methylation of histone H4K20; Homo sapiens [Morishita 2014]
- enzyme shows versatility in substrate recognition. In a pan-methylation assay of histone H3, H3K4me3 and H3K27me3 species are preferably detected rather than me1 and me2 species, while H3K9-me1 and -me2 and H3K79-me1 and -me2 species are favored against me3 species. NSD2 shows di-/tri-methylation of histone H4K20; Homo sapiens [Morishita 2014]
- the enzyme displays a preference for substrates with less methylation (unmethylated H3K27:monomethylated H3K27:dimethylated H3K27 kcat/Km ratio is 9:6:1); Homo sapiens [McCabe 2012]
- the enzyme shows a strong preference for histone H3 in oligonucleosome forms; Homo sapiens [Cao 2002]
- (+/-)-2',3'-dibenzyl-S-adenosyl-L-methionine + [histone H3]-L-lysine27 -> ?; Paramecium bursaria Chlorella virus 1 [Li 2011]
- (+/-)-2'-benzyl-S-adenosyl-L-methionine + [histone H3]-L-lysine27 -> ?; Paramecium bursaria Chlorella virus 1 [Li 2011]
- (+/-)-3'-benzyl-S-adenosyl-L-methionine + [histone H3]-L-lysine27 -> ?; Paramecium bursaria Chlorella virus 1 [Li 2011]
- S-adenosyl-L-methionine + histone H3(K27) -> ?; Paramecium bursaria Chlorella virus 1 [Qian 2006]
- S-adenosyl-L-methionine + histone H3(K27) -> ? (Drosophila Polycomb Repressive Complex 2 is a lysine methyltransferase that trimethylates histone H3 (K27)); Drosophila melanogaster [Stepanik 2012]
- S-adenosyl-L-methionine + histone H3(K27) -> ? (RE-IIBP selectively transfers methyl groups to K27 of histone H3); Homo sapiens [Kim 2008]
- S-adenosyl-L-methionine + histone H3(K27) -> ? (di- and trimethylation at histone H3(K27)); Drosophila melanogaster [Joshi 2008]

Activators (+):
- [histone H3]-N6,N6,N6-trimethyl-L-lysine27 (the basal enzyme activity is stimulated by [histone H3]-N6,N6,N6-trimethyl-L-lysine27); Thermochaetoides thermophila [Jiao 2015]

Inhibitors (-):
- 3-deazaneplanocin A; Human immunodeficiency virus 1 [Friedman 2011]
- histone H3 mutant K27M; Thermochaetoides thermophila [Jiao 2015]

KM:
- 0.06 mM for S-adenosyl-L-methionine (mutant enzyme L116A, at pH 8.0 and 23°C); Paramecium bursaria Chlorella virus 1 [Li 2011]
- 0.062 mM for S-adenosyl-L-methionine (mutant enzyme Y109G, at pH 8.0 and 23°C); Paramecium bursaria Chlorella virus 1 [Li 2011]
- 0.072 mM for (+/-)-2',3'-dibenzyl-S-adenosyl-L-methionine (mutant enzyme L116A, at pH 8.0 and 23°C); Paramecium bursaria Chlorella virus 1 [Li 2011]
- 0.086 mM for (+/-)-2'-benzyl-S-adenosyl-L-methionine (wild type enzyme, at pH 8.0 and 23°C); Paramecium bursaria Chlorella virus 1 [Li 2011]
- 0.086 mM for (+/-)-3'-benzyl-S-adenosyl-L-methionine (wild type enzyme, at pH 8.0 and 23°C); Paramecium bursaria Chlorella virus 1 [Li 2011]
- 0.126 mM for S-adenosyl-L-methionine (wild type enzyme, at pH 8.0 and 23°C); Paramecium bursaria Chlorella virus 1 [Li 2011]
- 0.128 mM for (+/-)-2'-benzyl-S-adenosyl-L-methionine (mutant enzyme L116A, at pH 8.0 and 23°C); Paramecium bursaria Chlorella virus 1 [Li 2011]
- 0.137 mM for (+/-)-3'-benzyl-S-adenosyl-L-methionine (mutant enzyme L116A, at pH 8.0 and 23°C); Paramecium bursaria Chlorella virus 1 [Li 2011]
- 0.173 mM for (+/-)-2',3'-dibenzyl-S-adenosyl-L-methionine (wild type enzyme, at pH 8.0 and 23°C); Paramecium bursaria Chlorella virus 1 [Li 2011]
- 0.2762 mM for histone H3(K27) (wild-type); Paramecium bursaria Chlorella virus 1 [Qian 2006]
- 0.4274 mM for histone H3(K27) (mutant Y50F); Paramecium bursaria Chlorella virus 1 [Qian 2006]
- 0.917 mM for (+/-)-2',3'-dibenzyl-S-adenosyl-L-methionine (mutant enzyme Y109G, at pH 8.0 and 23°C); Paramecium bursaria Chlorella virus 1 [Li 2011]
- 2.8 mM for (+/-)-3'-benzyl-S-adenosyl-L-methionine (mutant enzyme Y109G, at pH 8.0 and 23°C); Paramecium bursaria Chlorella virus 1 [Li 2011]
- 3.9 mM for histone H3(K27) (mutant F52Y); Paramecium bursaria Chlorella virus 1 [Qian 2006]

kcat:
- 0.000008 s-1 for (+/-)-3'-benzyl-S-adenosyl-L-methionine (mutant enzyme Y109G, at pH 8.0 and 23°C); Paramecium bursaria Chlorella virus 1 [Li 2011]
- 0.000008 s-1 for S-adenosyl-L-methionine (mutant enzyme Y109G, at pH 8.0 and 23°C); Paramecium bursaria Chlorella virus 1 [Li 2011]
- 0.00004 s-1 for (+/-)-2',3'-dibenzyl-S-adenosyl-L-methionine (mutant enzyme Y109G, at pH 8.0 and 23°C); Paramecium bursaria Chlorella virus 1 [Li 2011]
- 0.002 s-1 for (+/-)-2'-benzyl-S-adenosyl-L-methionine (mutant enzyme L116A, at pH 8.0 and 23°C); Paramecium bursaria Chlorella virus 1 [Li 2011]
- 0.002 s-1 for (+/-)-2'-benzyl-S-adenosyl-L-methionine (wild type enzyme, at pH 8.0 and 23°C); Paramecium bursaria Chlorella virus 1 [Li 2011]
- 0.002 s-1 for (+/-)-3'-benzyl-S-adenosyl-L-methionine (wild type enzyme, at pH 8.0 and 23°C); Paramecium bursaria Chlorella virus 1 [Li 2011]
- 0.0025 s-1 for (+/-)-3'-benzyl-S-adenosyl-L-methionine (mutant enzyme L116A, at pH 8.0 and 23°C); Paramecium bursaria Chlorella virus 1 [Li 2011]
- 0.006 s-1 for (+/-)-2',3'-dibenzyl-S-adenosyl-L-methionine (wild type enzyme, at pH 8.0 and 23°C); Paramecium bursaria Chlorella virus 1 [Li 2011]
- 0.0217 s-1 for (+/-)-2',3'-dibenzyl-S-adenosyl-L-methionine (mutant enzyme L116A, at pH 8.0 and 23°C); Paramecium bursaria Chlorella virus 1 [Li 2011]
- 0.065 s-1 for S-adenosyl-L-methionine (wild type enzyme, at pH 8.0 and 23°C); Paramecium bursaria Chlorella virus 1 [Li 2011]
- 0.123 s-1 for S-adenosyl-L-methionine (mutant enzyme L116A, at pH 8.0 and 23°C); Paramecium bursaria Chlorella virus 1 [Li 2011]
- 1.32 s-1 for histone H3(K27) (wild-type); Paramecium bursaria Chlorella virus 1 [Qian 2006]
- 1.36 s-1 for histone H3(K27) (mutant Y50F); Paramecium bursaria Chlorella virus 1 [Qian 2006]

kcat/KM:
- 0.000003 mM-1 s-1 for (+/-)-3'-benzyl-S-adenosyl-L-methionine (mutant enzyme Y109G, at pH 8.0 and 23°C); Paramecium bursaria Chlorella virus 1 [Li 2011]
- 0.000043 mM-1 s-1 for (+/-)-2',3'-dibenzyl-S-adenosyl-L-methionine (mutant enzyme Y109G, at pH 8.0 and 23°C); Paramecium bursaria Chlorella virus 1 [Li 2011]
- 0.000128 mM-1 s-1 for S-adenosyl-L-methionine (mutant enzyme Y109G, at pH 8.0 and 23°C); Paramecium bursaria Chlorella virus 1 [Li 2011]
- 0.0156 mM-1 s-1 for (+/-)-2'-benzyl-S-adenosyl-L-methionine (mutant enzyme L116A, at pH 8.0 and 23°C); Paramecium bursaria Chlorella virus 1 [Li 2011]
- 0.0183 mM-1 s-1 for (+/-)-3'-benzyl-S-adenosyl-L-methionine (mutant enzyme L116A, at pH 8.0 and 23°C); Paramecium bursaria Chlorella virus 1 [Li 2011]
- 0.0252 mM-1 s-1 for (+/-)-2'-benzyl-S-adenosyl-L-methionine (wild type enzyme, at pH 8.0 and 23°C); Paramecium bursaria Chlorella virus 1 [Li 2011]
- 0.027 mM-1 s-1 for (+/-)-3'-benzyl-S-adenosyl-L-methionine (wild type enzyme, at pH 8.0 and 23°C); Paramecium bursaria Chlorella virus 1 [Li 2011]
- 0.0357 mM-1 s-1 for (+/-)-2',3'-dibenzyl-S-adenosyl-L-methionine (wild type enzyme, at pH 8.0 and 23°C); Paramecium bursaria Chlorella virus 1 [Li 2011]
- 0.3 mM-1 s-1 for (+/-)-2',3'-dibenzyl-S-adenosyl-L-methionine (mutant enzyme L116A, at pH 8.0 and 23°C); Paramecium bursaria Chlorella virus 1 [Li 2011]
- 0.516 mM-1 s-1 for S-adenosyl-L-methionine (wild type enzyme, at pH 8.0 and 23°C); Paramecium bursaria Chlorella virus 1 [Li 2011]
- 2.056 mM-1 s-1 for S-adenosyl-L-methionine (mutant enzyme L116A, at pH 8.0 and 23°C); Paramecium bursaria Chlorella virus 1 [Li 2011]

Function:
- malfunction (enzyme depletion leads to heterochromatin protein 1alpha loss from chromatin and degradation); Mus musculus [Boros 2014]
- malfunction (enzyme knockdown sensitizes latent proviruses to external stimuli, such as T-cell receptor stimulation, and slows the reversion of reactivated proviruses to latency); Human immunodeficiency virus 1 [Friedman 2011]
- malfunction (enzyme mutants are sterile, have morphological defects, and are altered in pigment production); Fusarium graminearum [Connolly 2013]
- malfunction (mutations in the catalytic subunit E(Z) that abolish methyltransferase activity disrupt Polycomb silencing, causing derepression of Polycomb target genes in cells where they are normally silenced. Increased histone H3(K27) trimethylation activity of mutant E(Z)Trm causes the premature accumulation of trimethylated histone H3(K27) in early embryogenesis, predestining initially active Polycomb target genes to silencing once Polycomb silencing is initiated); Drosophila melanogaster [Stepanik 2012]
- physiological function (RE-IIBP represses basal transcription via histone deacetylase recruitment, which may be mediated by histone H3(K27) methylation, knockdown of RE-IIBP reduces histone H3-K27 methylation and histone deacetylase occupancy around the interleukin-5 promoter); Homo sapiens [Kim 2008]
- physiological function (knockdown of SETDB1 gene expression leads to gonocyte apoptosis and a decrease in H3K27me3, but no significant change in H3K9me3); Sus scrofa [Liu 2017]
- physiological function (the enzyme affects DNA replication elongation in Tetrahymena thermophila); Tetrahymena thermophila [Zhao 2017]
- physiological function (the enzyme and H3K27me3 cooperate with [histone H3]-L-lysine27 methylation to maintain heterochromatin protein 1alpha at chromatin); Mus musculus [Boros 2014]

Expression:
- down-regulated (miR-138 injection inhibits enzyme expression after 6 h); Gallus gallus [Kisliouk 2011]
- up-regulated (RE-IIBP expression and histone methylation are increased in leukemia patients); Homo sapiens [Kim 2008]

Localisation:
- cytoplasm (SETDB1 localizes strongly in cytoplasm); Sus scrofa [Liu 2017]
- nucleus (SETDB1 localizes weakly in nuclei in GFRA1-positive spermatogonia); Sus scrofa [Liu 2017]

Source tissue:
- B-cell lymphoma cell; Homo sapiens [McCabe 2012]
- embryo; Drosophila melanogaster [Stepanik 2012]
- germ; Sus scrofa [Liu 2017]
- gonocyte (SETDB1 is strongly localized in gonocytes); Sus scrofa [Liu 2017]
- HeLa cell; Homo sapiens [Kim 2008]
- monocyte; Homo sapiens [Kim 2008]
- Pfeiffer cell; Homo sapiens [McCabe 2012]
- testis (SETDB1 expression gradually increases during testis development); Sus scrofa [Liu 2017]

Variants:
- each SET domain mutation disrupts PRC2 histone methyltransferase, based on known SET domain structures, the mutations likely affect either the lysine-substrate binding pocket, the binding site for the adenosylmethionine methyl donor, or a critical tyrosine predicted to interact with the substrate lysine epsilon-amino group. The CXC mutant retains catalytic activity, Lys-27 specificity, and trimethylation capacity.; Drosophila melanogaster [Joshi 2008]
- the E(z)Trm mutation increases the histone H3 (K27) trimethylation efficiency of catalytic subunit E(Z) of Polycomb Repressive Complex 2; Drosophila melanogaster [Stepanik 2012]
- A677G (the mutant cell line reveals aberrantly elevated trimethylated [histone H3]-L-lysine27 and decreased monomethylated and dimethylated [histone H3]-L-lysine27 as compared to the wild type. The mutant enzyme demonstrates nearly equal efficiency for all three substrates (unmethylated H3K27:monomethylated H3K27:dimethylated H3K27 kcat/Km ratio is 1.1:0.6:1)); Homo sapiens [McCabe 2012]
- C483A (no activity, the SET domain cysteine 483 is a critical residue for the histone methyltransferase activity of RE-IIBP); Homo sapiens [Kim 2008]
- D329A (the mutant shows strongly reduced activity compared to the wild type enzyme); Thermochaetoides thermophila [Jiao 2015]
- DELTAL350 (the mutant shows strongly reduced activity compared to the wild type enzyme); Thermochaetoides thermophila [Jiao 2015]
- F52Y (can only mono- and di- but not tri-methylate H38(K27)); Paramecium bursaria Chlorella virus 1 [Qian 2006]
- F679Y (the mutant is tolerated with about 2fold reduction compared with wild type); Drosophila melanogaster [Joshi 2008]
- F679Y (the mutant retains the capacity to produce trimethylated histone H3(K27)); Drosophila melanogaster [Joshi 2008]
- F681Y (the mutation dramatically reduces PRC2 HMTase); Drosophila melanogaster [Joshi 2008]
- H326A (the mutant shows strongly reduced activity compared to the wild type enzyme); Thermochaetoides thermophila [Jiao 2015]
- L116A (the mutant shows strongly increased activity compared to the wild type enzyme); Paramecium bursaria Chlorella virus 1 [Li 2011]
- P325S (the mutant shows strongly reduced activity compared to the wild type enzyme); Thermochaetoides thermophila [Jiao 2015]
- R477A (no activity, the SET domain 477 is a critical residue for the histone methyltransferase activity of RE-IIBP); Homo sapiens [Kim 2008]
- R839D (the mutant shows strongly reduced activity compared to the wild type enzyme); Thermochaetoides thermophila [Jiao 2015]
- Y109G (the mutant shows strongly decreased activity compared to the wild type enzyme); Paramecium bursaria Chlorella virus 1 [Li 2011]
- Y50F (nearly abolishes di- and tri-methylation of H3(K27), but does not affect the mono-methylation); Paramecium bursaria Chlorella virus 1 [Qian 2006]

Subunits:
- x * 170000, SDS-PAGE; Thermochaetoides thermophila [Jiao 2015]
- dimer (in solution); Paramecium bursaria Chlorella virus 1 [Qian 2006]

Crystal structure:
- molecular modelling of the open-and-closed conformation of the catalytic domain; Homo sapiens [Morishita 2014]
- sitting drop vapor diffusion method, using 15% (w/v) polyethylene glycol 4000 and 175 mM ammonium citrate (pH 7.0); Thermochaetoides thermophila [Jiao 2015]

Cloning:
- development of a modified Escherichia coli expression system; Homo sapiens [Shen 2020]
- expressed in Escherichia coli BL21(DE3) cells; Paramecium bursaria Chlorella virus 1 [Li 2011]
- expressed in Saccharomyces cerevisiae strain CB010; Thermochaetoides thermophila [Jiao 2015]
- expression of the C-terminal domain in Escherichia coli; Homo sapiens [Morishita 2014]

Purification:
- heparin column chromatography and Superdex 75 gel filtration; Paramecium bursaria Chlorella virus 1 [Li 2011]
- Strep-Tactin resin column chromatography and Superdex S200 gel filtration; Thermochaetoides thermophila [Jiao 2015]

Application:
- analysis (three-dimensional solution structure of vSET bound to S-adenosyl-L-homocysteine and a histone H3 peptide containing mono-methylated lysine 27, only invariant active site residue tyrosine 105 in vSET facilitates methyl transfer from S-adenosyl-L-homocysteine to the substrate lysine by aligning intermolecular interactions in the lysine access channel of the enzyme); Paramecium bursaria Chlorella virus 1 [Qian 2006]
- synthesis (expression of NSDs via tagging with a human influenza hemagglutinin tag greatly improves the quality of the recombinant NSDs, resulting in more than 95% pure, stable, and active NSD-hemagglutinins, with an increase in production yield up to 22.4fold and up to 6.25 mg/l from LB Escherichia coli culture, and without further purification); Homo sapiens [Shen 2020]

Enzyme: EC 2.1.1.356: [histone H3]-lysine27 N-trimethyltransferase.
BRENDA pathways: carnitine metabolism
KEGG pathways: Lysine degradation
Protein:
- Paramecium bursaria Chlorella virus 1, Drosophila melanogaster, Homo sapiens, Human immunodeficiency virus 1, Fusarium graminearum, Thermochaetoides thermophila, Thermochaetoides thermophila DSM1495 [Qian 2006, Joshi 2008, Kim 2008, Stepanik 2012, Friedman 2011, Connolly 2013, Jiao 2015]
- A0A1D5PN50; Gallus gallus [Kisliouk 2011]
- A612L (O41094); Paramecium bursaria Chlorella virus 1 [Li 2011]
- EZH2 (Q15910); Homo sapiens [McCabe 2012, Cao 2002]
- Ezh2 (Q61188); Mus musculus [Boros 2014]
- NSD2 (O96028) (isoform NSD2); Homo sapiens [Shen 2020]
- NSD2 (O96028), NSD3 (Q9BZ95) (NSD2 (O96028): isoform NSD2; NSD3 (Q9BZ95): cf. EC 2.1.1.371); Homo sapiens [Morishita 2014]
- SETDB1 (F1SS95); Sus scrofa [Liu 2017]
- TTHERM_00256950 (Q23QI3); Tetrahymena thermophila, Tetrahymena thermophila SB210 [Zhao 2017]
Names used:
- EZH2; Paramecium bursaria Chlorella virus 1, Homo sapiens [Li 2011, Cao 2002]
- EZH2 (catalytic domain); Thermochaetoides thermophila [Jiao 2015]
- EZH2 (catalytic subunit); Mus musculus [Boros 2014]
- EZH2 (component of the polycomb repressive complex 2); Homo sapiens [McCabe 2012]
- EZH2 (gene name, enhancer of zeste 2); Gallus gallus, Human immunodeficiency virus 1 [Kisliouk 2011, Friedman 2011]
- histone H3 K27 methyltransferase; Fusarium graminearum [Connolly 2013]
- histone H3 lysine 27 methyltransferase; Paramecium bursaria Chlorella virus 1 [Qian 2006, Li 2011]
- histone lysine methyltransferase; Drosophila melanogaster, Homo sapiens [Joshi 2008, Kim 2008]
- HMTase; Drosophila melanogaster, Homo sapiens [Joshi 2008, Kim 2008]
- interleukin-5 response element II binding protein; Homo sapiens [Kim 2008]
- KMT6; Fusarium graminearum [Connolly 2013]
- NSD2; Homo sapiens [Morishita 2014]
- NSD3; Homo sapiens [Morishita 2014]
- Polycomb repressive complex 2; Drosophila melanogaster, Paramecium bursaria Chlorella virus 1, Human immunodeficiency virus 1, Mus musculus, Thermochaetoides thermophila [Joshi 2008, Stepanik 2012, Li 2011, Friedman 2011, Boros 2014, Jiao 2015]
- PRC2; Drosophila melanogaster, Paramecium bursaria Chlorella virus 1, Human immunodeficiency virus 1, Mus musculus, Thermochaetoides thermophila [Joshi 2008, Stepanik 2012, Li 2011, Friedman 2011, Boros 2014, Jiao 2015]
- RE-IIBP; Homo sapiens [Kim 2008]
- SET; Paramecium bursaria Chlorella virus 1 [Li 2011]
- SET domain histone lysine methyltransferase; Paramecium bursaria Chlorella virus 1 [Qian 2006]
- SETDB1; Sus scrofa [Liu 2017]
- TXR1; Tetrahymena thermophila [Zhao 2017]
- vSET; Paramecium bursaria Chlorella virus 1 [Qian 2006]
- WHSC1/MMSET isoform RE-IIBP; Homo sapiens [Kim 2008]

References:
[Qian 2006] Qian, C.; Wang, X.; Manzur, K.; Sachchidanand, K.; Farooq, A.; Zeng, L.; Wang, R.; Zhou, M.M. Structural insights of the specificity and catalysis of a viral histone H3 lysine 27 methyltransferase (2006), J. Mol. Biol., 359, 86-96.
[Joshi 2008] Joshi, P.; Carrington, E.A.; Wang, L.; Ketel, C.S.; Miller, E.L.; Jones, R.S.; Simon, J.A. Dominant alleles identify SET domain residues required for histone methyltransferase of Polycomb repressive complex 2 (2008), J. Biol. Chem., 283, 27757-27766.
[Kim 2008] Kim, J.Y.; Kee, H.J.; Choe, N.W.; Kim, S.M.; Eom, G.H.; Baek, H.J.; Kook, H.; Kook, H.; Seo, S.B. Multiple-myeloma-related WHSC1/MMSET isoform RE-IIBP is a histone methyltransferase with transcriptional repression activity (2008), Mol. Cell. Biol., 28, 2023-2034.
[Stepanik 2012] Stepanik, V.A.; Harte, P.J. A mutation in the E(Z) methyltransferase that increases trimethylation of histone H3 lysine 27 and causes inappropriate silencing of active Polycomb target genes (2012), Dev. Biol., 364, 249-258.
[Kisliouk 2011] Kisliouk, T.; Yosefi, S.; Meiri, N. MiR-138 inhibits EZH2 methyltransferase expression and methylation of histone H3 at lysine 27, and affects thermotolerance acquisition (2011), Eur. J. Neurosci., 33, 224-235 .
[Li 2011] Li, J.; Wei, H.; Zhou, M.M. Structure-guided design of a methyl donor cofactor that controls a viral histone H3 lysine 27 methyltransferase activity (2011), J. Med. Chem., 54, 7734-7738 .
[Friedman 2011] Friedman, J.; Cho, W.K.; Chu, C.K.; Keedy, K.S.; Archin, N.M.; Margolis, D.M.; Karn, J. Epigenetic silencing of HIV-1 by the histone H3 lysine 27 methyltransferase enhancer of Zeste 2 (2011), J. Virol., 85, 9078-9089 .
[Boros 2014] Boros, J.; Arnoult, N.; Stroobant, V.; Collet, J.F.; Decottignies, A. Polycomb repressive complex 2 and H3K27me3 cooperate with H3K9 methylation to maintain heterochromatin protein 1alpha at chromatin (2014), Mol. Cell. Biol., 34, 3662-3674 .
[Connolly 2013] Connolly, L.R.; Smith, K.M.; Freitag, M. The Fusarium graminearum histone H3 K27 methyltransferase KMT6 regulates development and expression of secondary metabolite gene clusters (2013), PLoS Genet., 9, e1003916 .
[McCabe 2012] McCabe, M.T.; Graves, A.P.; Ganji, G.; Diaz, E.; Halsey, W.S.; Jiang, Y.; Smitheman, K.N.; Ott, H.M.; Pappalardi, M.B.; Allen, K.E.; Chen, S.B.; Della Pietra, A.; Dul, E.; Hughes, A.M.; Gilbert, S.A.; Thrall, S.H.; Tummino, P.J.; Kruger, R.G.; Brandt, M.; Schwartz, B.; Creasy, C.L. Mutation of A677 in histone methyltransferase EZH2 in human B-cell lymphoma promotes hypertrimethylation of histone H3 on lysine 27 (H3K27) (2012), Proc. Natl. Acad. Sci. USA, 109, 2989-2994 .
[Zhao 2017] Zhao, X.; Wang, Y.; Wang, Y.; Liu, Y.; Gao, S. Histone methyltransferase TXR1 is required for both H3 and H3.3 lysine 27 methylation in the well-known ciliated protist Tetrahymena thermophila (2017), Sci. China Life Sci., 60, 264-270 .
[Cao 2002] Cao, R.; Wang, L.; Wang, H.; Xia, L.; Erdjument-Bromage, H.; Tempst, P.; Jones, R.; Zhang, Y. Role of histone H3 lysine 27 methylation in polycomb-group silencing (2002), Science, 298, 1039-1043 .
[Jiao 2015] Jiao, L.; Liu, X. Structural basis of histone H3K27 trimethylation by an active polycomb repressive complex 2 (2015), Science, 350, aac4383 .
[Morishita 2014] Morishita, M.; Mevius, D.; Di Luccio, E. In vitro histone lysine methylation by NSD1, NSD2/MMSET/WHSC1 and NSD3/WHSC1L (2014), BMC Struct. Biol., 14, 25 .
[Shen 2020] Shen, Y.; Morishita, M.; di Luccio, E. High yield recombinant expression and purification of oncogenic NSD1, NSD2, and NSD3 with human influenza hemagglutinin tag (2020), Protein Expr. Purif., 166, 105506 .
[Liu 2017] Liu, T.; Zhang, P.; Li, T.; Chen, X.; Zhu, Z.; Lyu, Y.; Li, X.; Tian, X.; Zeng, W. SETDB1 plays an essential role in maintenance of gonocyte survival in pigs (2017), Reproduction, 154, 23-34 .